Reaction: 2 a reduced ferredoxin [iron-sulfur] cluster + 2 H(+) + O2 + Dihydrorhizobitoxine = 2 an oxidized ferredoxin [iron-sulfur] cluster + Rhizobitoxine + 2 H2O
Mass and charge balanced.
Compounds:
- a reduced ferredoxin [iron-sulfur] cluster (MNXM169; metacycM:Reduced-ferredoxins), Fe2S2*8, charge 1, SMILES [*][*][Fe+2]1([*][*])[S-2][Fe+3]([*][*])([*][*])[S-2]1
- H(+) (MNXM1; mnx:PROTON), H, charge 1, SMILES [H+]
- O2 (MNXM735438; chebi:15379), O2, charge 0, SMILES O=O
- Dihydrorhizobitoxine (MNXM814698; keggC:C21888), C7H16N2O4, charge 0, SMILES N[C@H](CO)COCC[C@H](N)C(=O)O
- an oxidized ferredoxin [iron-sulfur] cluster (MNXM178; metacycM:Oxidized-ferredoxins), Fe2S2*8, charge 2, SMILES [*][*][Fe+3]1([*][*])[S-2][Fe+3]([*][*])([*][*])[S-2]1
- Rhizobitoxine (MNXM814697; keggC:C21887), C7H14N2O4, charge 0, SMILES N[C@H](CO)CO/C=C/[C@H](N)C(=O)O
- H2O (WATER; mnx:WATER), H2O, charge 0, SMILES [H]O[H]

The same reaction in each source database:
- KEGG: Dihydrorhizobitoxine + 2 Reduced ferredoxin + Oxygen + 2 H+ <=> Rhizobitoxine + 2 Oxidized ferredoxin + 2 H2O
- MetaCyc: dihydrorhizobitoxine + dioxygen + 2 a reduced ferredoxin [iron-sulfur] cluster + 2 H+ => rhizobitoxine + 2 H2O + 2 an oxidized ferredoxin [iron-sulfur] cluster

Names: dihydrorhizobitoxine,ferredoxin:oxygen oxidoreductase (3,4 trans-dehydrogenating); dihydrorhizobitoxine desaturase
EC numbers: 1.14.19.61 (dihydrorhizobitoxine desaturase)
Source identifiers: KEGG R12074, MetaCyc RXN-18802
MetaNetX MNXR163637
